Organism: Pseudomonas aeruginosa (strain ATCC 15692 / DSM 22644 / CIP 104116 / JCM 14847 / LMG 12228 / 1C / PRS 101 / PAO1)

Member: Anthranilate synthase component 1, pyocyanine specific, gene phnA (PA1001), UniProt P09785, EC 4.1.3.27
  chorismate + L-glutamine = anthranilate + pyruvate + L-glutamate + H(+) [RHEA:21732] PMID:2153661
  Cofactors: Mg(2+)
  Evidence for the pathway: curator inference (PMID:2153661)
Member: Anthranilate synthase component 2, pyocyanine specific, gene phnB (PA1002), UniProt P09786, EC 4.1.3.27
  chorismate + L-glutamine = anthranilate + pyruvate + L-glutamate + H(+) [RHEA:21732] PMID:2153661
  Evidence for the pathway: curator inference (PMID:2153661)
Member: Trans-2,3-dihydro-3-hydroxyanthranilate isomerase, gene phzF1 (PA1904), UniProt O69754, EC 5.3.3.17
  (5S,6S)-6-amino-5-hydroxycyclohexa-1,3-diene-1-carboxyate = (1R,6S)-6-amino-5-oxocyclohex-2-ene-1-carboxylate [RHEA:28182]
Member: Phenazine-1-carboxylate N-methyltransferase, gene phzM (PA4209), UniProt Q9HWH2, EC 2.1.1.327
  phenazine-1-carboxylate + S-adenosyl-L-methionine = 5-methyl-phenazine-1-carboxylate + S-adenosyl-L-homocysteine [RHEA:49112] PMID:17253782
  Regulation: In vitro, requires PhzS for activity.
  Function: Involved in the biosynthesis of pyocyanine, a blue-pigmented phenazine derivative, which plays a role in virulence. Converts phenazine-1-carboxylate (PCA) to 5-methylphenazine-1-carboxylate (5-methyl-PCA).
  Evidence for the pathway: experimental (PMID:17253782)
Member: 5-methylphenazine-1-carboxylate 1-monooxygenase, gene phzS (PA4217), UniProt Q9HWG9, EC 1.14.13.218
  5-methyl-phenazine-1-carboxylate + NADH + O2 + 2 H(+) = pyocyanin + CO2 + NAD(+) + H2O [RHEA:48976] PMID:17253782
  Cofactors: FAD
  Function: Involved in the biosynthesis of pyocyanine, a blue-pigmented phenazine derivative, which plays a role in virulence. Catalyzes the oxidative decarboxylation of 5-methylphenazine-1-carboxylate (5-methyl-PCA) to pyocyanine. Can also act on phenazine-1-carboxylate (PCA), converting it into 1-hydroxyphenazine (1-HP). However, PCA is a poor substrate.
  Evidence for the pathway: experimental (PMID:17253782)

Pathway: pyocyanine biosynthesis (secondary metabolite biosynthesis) in Pseudomonas aeruginosa (strain ATCC 15692 / DSM 22644 / CIP 104116 / JCM 14847 / LMG 12228 / 1C / PRS 101 / PAO1).
